Reaction: ATP + UMP <-> ADP + UDP (SABIO-RK)

Arabidopsis thaliana: guanylate kinase (EC 2.7.4.8), GK-1 (P93757). Source: Cloning of the guanylate kinase homologues AGK-1 and AGK-2 from Arabidopsis thaliana and characterization of AGK-1 (PMID 10632732).
  UMP + ATP => ADP + UDP; specific enz. activity 8.333e-08 mol s^-1 g^-1, concentration(UMP) 0.002 M, concentration(ATP) 0.002 M
Bacillus subtilis: UMP kinase (EC 2.7.4.22), pyrH (O31749). Source: UMP kinase from the Gram-positive bacterium Bacillus subtilis is strongly dependent on GTP for optimal activity (PMID 12869195).
  UMP + ATP => UDP + ADP; activated by GTP; recombinant; pH 7.4, 30 °C; concentration(UMP) 2e-05 to 0.002 M, concentration(ATP) 0.002 M, Km(UMP) 3e-05 M, Vmax 0.0004167 mol s^-1 g^-1, concentration(GTP) 0.0005 M
  UMP + ATP => ADP + UDP; activated by GTP; recombinant; pH 7.4, 30 °C; concentration(UMP) 0.001 M, concentration(GTP) 0 to 0.0005 M, Km(ATP) 0.0009 M
  UMP + ATP => UDP + ADP; recombinant; pH 7.4, 30 °C; Km(UMP) 8e-06 M, concentration(ATP) 0.001 M
  UMP + ATP => ADP + UDP; inhibited by UTP; rate law Inhibition; recombinant; pH 7.4, 30 °C; Kd(UTP) 2.2e-05 M, IC50(UTP) 6e-05 M, Hill coefficient(UTP) 1.5
Bacillus subtilis: UMP kinase (EC 2.7.4.22), pyrH (O31749). Source: Regulatory mechanisms differ in UMP kinases from gram-negative and gram-positive bacteria (PMID 17210578).
  UMP + ATP => ADP + UDP; rate law Hill Cooperativity; recombinant; pH 7.4, 30 °C; S_half(ATP) 0.0145 ± 0.0019 M, Vmax 0.0004917 ± 7.5e-05 mol s^-1 g^-1, concentration(ATP) 0 to 0.03 M, Hill coefficient(ATP) 2.04 ± 0.32, concentration(UMP) 0.001 M
  UMP + ATP => ADP + UDP; rate law Hill Cooperativity; recombinant; pH 7.4, 30 °C; concentration(UMP) 0.0001 M, Hill coefficient(ATP) 1.65 ± 0.2, concentration(ATP) 0 to 0.03 M, S_half(ATP) 0.0104 ± 0.0027 M, Vmax 0.0003033 ± 5.5e-05 mol s^-1 g^-1
  ATP + UMP => ADP + UDP; activated by GTP; rate law Hill Cooperativity; recombinant; pH 7.4, 30 °C; concentration(GTP) 0.0005 M, Hill coefficient(ATP) 1.08 ± 0.13, concentration(ATP) 0 to 0.03 M, Vmax 0.00038 ± 1.833e-05 mol s^-1 g^-1, S_half(ATP) 0.00093 ± 0.00013 M, concentration(UMP) 0.0001 M
  ATP + UMP => ADP + UDP; activated by GTP; rate law Hill Cooperativity; recombinant; pH 7.4, 30 °C; S_half(ATP) 0.00179 ± 0.00011 M, concentration(GTP) 0.0005 M, Hill coefficient(ATP) 1.14 ± 0.07, concentration(UMP) 0.001 M, Vmax 0.0005667 ± 1.383e-05 mol s^-1 g^-1, concentration(ATP) 0 to 0.03 M
  UMP + ATP => ADP + UDP; activated by GTP; rate law Michaelis-Menten; recombinant; pH 7.4, 30 °C; Vmax 0.0008667 ± 2.333e-05 mol s^-1 g^-1, concentration(ATP) 0.03 M, concentration(UMP) 0 to 1, concentration(GTP) 0.0005 M, Km(UMP) 0.000155 ± 1.45e-05 M
  ATP + UMP => UDP + ADP; activated by GTP; rate law Michaelis-Menten; recombinant; pH 7.4, 30 °C; Vmax 0.00046 ± 6.667e-06 mol s^-1 g^-1, concentration(ATP) 0.002 M, Km(UMP) 2.74e-05 ± 1.9e-06 M, concentration(GTP) 0.0005 M, concentration(UMP) 0 to 1
  UMP + ATP => ADP + UDP; rate law Substrate inhibition; recombinant; pH 7.4, 30 °C; concentration(ATP) 0.002 M, Km(UMP) 1e-05 ± 4e-07 M, Ki(UMP) 0.00066 ± 0.00013 M, Vmax 8.833e-05 ± 2.167e-05 mol s^-1 g^-1
  ATP + UMP => ADP + UDP; rate law Michaelis-Menten; recombinant; pH 7.4, 30 °C; Vmax 0.0006967 ± 1.667e-05 mol s^-1 g^-1, concentration(ATP) 0.03 M, Km(UMP) 0.000131 ± 1.3e-05 M
  UMP + ATP => ADP + UDP; concentration(ATP) 0 to 0.03 M, Vmax 8.167e-05 ± 3.333e-06 mol s^-1 g^-1, concentration(UMP) 0.001 M, S_half(ATP) 0.0095 ± 0.0008 M
  UMP + ATP => UDP + ADP; concentration(UMP) 0.001 M, concentration(ATP) 0 to 0.03 M, S_half(ATP) 0.0105 ± 0.0021 M, Vmax 5e-05 ± 5e-06 mol s^-1 g^-1
  UMP + ATP => UDP + ADP; concentration(UMP) 0.001 M, concentration(ATP) 0 to 0.03 M, Vmax 9e-05 ± 2.5e-05 mol s^-1 g^-1, S_half(ATP) 0.01 ± 0.0013 M
  UMP + ATP => UDP + ADP; activated by GTP; concentration(GTP) 0.0005 M, Vmax 0.0003167 ± 1e-05 mol s^-1 g^-1, concentration(ATP) 0 to 0.03 M, concentration(UMP) 0.001 M, S_half(ATP) 0.0012 ± 0.0002 M
  ATP + UMP => UDP + ADP; activated by GTP; concentration(UMP) 0.001 M, S_half(ATP) 0.001 ± 0.0001 M, concentration(GTP) 0.0005 M, Vmax 0.000245 ± 6.667e-06 mol s^-1 g^-1, concentration(ATP) 0 to 0.03 M
  ATP + UMP => ADP + UDP; activated by GTP; concentration(GTP) 0.0005 M, Vmax 0.0001883 ± 8.333e-06 mol s^-1 g^-1, concentration(UMP) 0.001 M, concentration(ATP) 0 to 0.03 M, S_half(ATP) 0.0022 ± 0.0004 M
  UMP + ATP => UDP + ADP; concentration(ATP) 0.002 M, Vmax 1.467e-05 ± 5.833e-07 mol s^-1 g^-1, Km(UMP) 4.75e-05 ± 8.1e-06 M
  ATP + UMP => ADP + UDP; Vmax 1.083e-05 ± 3.833e-07 mol s^-1 g^-1, Km(UMP) 1.27e-05 ± 1.9e-06 M, Ki(UMP) 0.0072 ± 0.0025 M, concentration(ATP) 0.002 M
  ATP + UMP => ADP + UDP; Vmax 1.817e-05 ± 5e-07 mol s^-1 g^-1, Km(UMP) 5.31e-05 ± 6.5e-06 M, concentration(ATP) 0.002 M
  UMP + ATP => ADP + UDP; activated by GTP; Km(UMP) 8.07e-05 ± 4.1e-06 M, concentration(UMP) 0 to 1, concentration(GTP) 0.0005 M, concentration(ATP) 0.002 M, Vmax 0.0001587 ± 1.833e-06 mol s^-1 g^-1
  UMP + ATP => UDP + ADP; activated by GTP; concentration(UMP) 0 to 1, concentration(GTP) 0.0005 M, Vmax 0.0001125 ± 2e-06 mol s^-1 g^-1, concentration(ATP) 0.002 M, Km(UMP) 1.78e-05 ± 1.6e-06 M
  UMP + ATP => ADP + UDP; activated by GTP; Km(UMP) 0.000143 ± 1.5e-05 M, concentration(ATP) 0.002 M, concentration(UMP) 0 to 1, concentration(GTP) 0.0005 M, Vmax 0.0002083 ± 5.5e-06 mol s^-1 g^-1
Dictyostelium discoideum: UMP/CMP kinase (EC 2.7.4.14).
  ATP + UMP => UDP + ADP; recombinant; pH 7.4, 37 °C; kcat 217 ± 10 s^-1, concentration(ATP) 0.001 M, concentration(unknown compound) 1.7e-07 M, Km(UMP) 0.0002 ± 0.0001 M, kcat/Km(UMP) 1.1e+06 ± 3e+05 M^-1 s^-1, concentration(UMP) 0 to 0.0025 M, Vmax 0.008667 ± 0.0005 mol s^-1 g^-1
Dictyostelium discoideum: UMP/CMP kinase (EC 2.7.4.14), pyrK (P20425). Source: cDNA-derived sequence of UMP-CMP kinase from Dictyostelium discoideum and expression of the enzyme in Escherichia coli (PMID 2156849).
  ATP + UMP => UDP + ADP; rate law Michaelis-Menten; recombinant; pH 7.4, 30 °C; Km(ATP) 2.4e-05 M, concentration(UMP) 0.0008 M
  ATP + UMP => ADP + UDP; rate law Michaelis-Menten; recombinant; pH 7.4, 30 °C; concentration(ATP) 0.001 M, Km(UMP) 0.0004 M
  UMP + ATP => UDP + ADP; inhibited by P1-(Adenosine-5')-P5-(uridine-5')-pentaphosphate; rate law Inhibition; recombinant; pH 7.4, 30 °C; concentration(UMP) 0.001 M, concentration(ATP) 0.0002 to 0.001 M, concentration(P1-(Adenosine-5')-P5-(uridine-5')-pentaphosphate) 1e-07 to 1e-06 M, Ki(P1-(Adenosine-5')-P5-(uridine-5')-pentaphosphate) 5e-08 M
  ATP + UMP => UDP + ADP; inhibited by P1-(Adenosine-5')-P5-(uridine-5')-pentaphosphate; rate law Inhibition; recombinant; pH 7.4, 30 °C; concentration(ATP) 0.001 M, concentration(P1-(Adenosine-5')-P5-(uridine-5')-pentaphosphate) 1e-07 to 1e-06 M, Ki(P1-(Adenosine-5')-P5-(uridine-5')-pentaphosphate) 1e-07 M, concentration(UMP) 0.0002 to 0.001 M
Escherichia coli: UMP/CMP kinase (EC 2.7.4.14). Source: CMP kinase from Escherichia coli is structurally related to other nucleoside monophosphate kinases (PMID 8576266).
  ATP + UMP => ADP + UDP; recombinant; pH 7.4, 30 °C; concentration(ATP) 0.001 M, Km(UMP) 0.00093 M, concentration(UMP) 2.5e-05 to 0.002 M, Vmax 3.333e-05 mol s^-1 g^-1
Escherichia coli: UMP kinase (EC 2.7.4.22).
  UMP + ATP => UDP + ADP; rate law Michaelis-Menten; recombinant; pH 7.4, 30 °C; concentration(ATP) 0 to 0.003 M, concentration(UMP) 0.001 M, Km(ATP) 0.00015 ± 2e-05 M, Vmax 0.00071 ± 2.5e-05 mol s^-1 g^-1
  UMP + ATP => UDP + ADP; rate law Substrate inhibition; recombinant; pH 7.4, 30 °C; Km(UMP) 4.92e-05 ± 8.6e-06 M, concentration(UMP) 0 to 0.001 M, concentration(ATP) 0.0002 M, Vmax 0.000765 ± 6e-05 mol s^-1 g^-1, Ki(UMP) 0.0006 ± 4e-05 M
  ATP + UMP => UDP + ADP; rate law Michaelis-Menten; recombinant; pH 7.4, 30 °C; Vmax 0.001305 mol s^-1 g^-1, concentration(UTP) 0.0005 M, Km(ATP) 0.00053 M, concentration(UMP) 0.0003 M
Escherichia coli: UMP kinase (EC 2.7.4.22), pyrH (P0A7E9). Source: UMP kinase from the Gram-positive bacterium Bacillus subtilis is strongly dependent on GTP for optimal activity (PMID 12869195).
  ATP + UMP => UDP + ADP; activated by GTP; pH 7.4, 30 °C; concentration(ATP) 0.002 M, Vmax 0.0021 mol s^-1 g^-1, concentration(UMP) 2e-05 to 0.002 M, Km(UMP) 5e-05 M, concentration(GTP) 0.0005 M
Escherichia coli: UMP kinase (EC 2.7.4.22), pyrH (P0A7E9). Source: Regulatory mechanisms differ in UMP kinases from gram-negative and gram-positive bacteria (PMID 17210578).
  ATP + UMP => ADP + UDP; rate law Michaelis-Menten; recombinant; pH 7.4, 30 °C; concentration(ATP) 0 to 0.003 M, concentration(UMP) 0.0001 M, Km(ATP) 0.00023 ± 2e-05 M, Vmax 0.001108 ± 2.5e-05 mol s^-1 g^-1
  ATP + UMP => UDP + ADP; activated by GTP; rate law Michaelis-Menten; recombinant; pH 7.4, 30 °C; concentration(GTP) 0.0005 M, concentration(UMP) 0.0001 M, concentration(ATP) 0 to 0.003 M, Km(ATP) 0.00027 ± 2e-05 M, Vmax 0.001472 ± 2.833e-05 mol s^-1 g^-1
  ATP + UMP => UDP + ADP; activated by GTP; rate law Michaelis-Menten; recombinant; pH 7.4, 30 °C; concentration(ATP) 0 to 0.003 M, Vmax 0.001667 ± 3e-05 mol s^-1 g^-1, concentration(GTP) 0.0005 M, Km(ATP) 0.0002 ± 2e-05 M, concentration(UMP) 0.001 M
  UMP + ATP => ADP + UDP; activated by GTP; rate law Michaelis-Menten; recombinant; pH 7.4, 30 °C; concentration(ATP) 0.002 M, concentration(GTP) 0.0005 M, Km(UMP) 5.1e-05 ± 4.4e-06 M, Vmax 0.001672 ± 3.667e-05 mol s^-1 g^-1
  ATP + UMP => UDP + ADP; activated by GTP; rate law Michaelis-Menten; recombinant; pH 7.4, 30 °C; concentration(ATP) 0.0002 M, Km(UMP) 4.7e-05 ± 3.2e-06 M, concentration(GTP) 0.0005 M, Vmax 0.001037 ± 2.333e-05 mol s^-1 g^-1
  UMP + ATP => ADP + UDP; rate law Substrate inhibition; recombinant; pH 7.4, 30 °C; concentration(ATP) 0.002 M, concentration(UMP) 0 to 0.001 M, Vmax 0.001542 ± 3.167e-05 mol s^-1 g^-1, Km(UMP) 4.6e-05 ± 4.2e-06 M, Ki(UMP) 0.00044 ± 3e-05 M
  UMP + ATP => ADP + UDP; rate law Michaelis-Menten; recombinant; pH 7.4, 30 °C; Km(UMP) 0.05 M, Vmax 0.000815 ± 2.5e-05 mol s^-1 g^-1, concentration(ATP) 0.0002 M
  UMP + ATP => UDP + ADP; rate law Michaelis-Menten; recombinant; pH 7.4, 30 °C; Vmax 0.001365 mol s^-1 g^-1, concentration(UMP) 0.0003 M, Km(ATP) 0.00025 M
  ATP + UMP => ADP + UDP; activated by GTP; rate law Michaelis-Menten; recombinant; pH 7.4, 30 °C; concentration(UMP) 0.0003 M, Vmax 0.001842 mol s^-1 g^-1, concentration(GTP) 0.0005 M, Km(ATP) 0.00021 M
  ATP + UMP => ADP + UDP; activated by GTP; rate law Michaelis-Menten; recombinant; pH 7.4, 30 °C; Vmax 0.00097 mol s^-1 g^-1, Km(UMP) 0.0739 M, concentration(GTP) 0.0005 M, concentration(ATP) 0.0002 M
  ATP + UMP => UDP + ADP; inhibited by UTP; rate law Michaelis-Menten; recombinant; pH 7.4, 30 °C; Vmax 0.0005067 mol s^-1 g^-1, Km(UMP) 0.1812 M, concentration(UTP) 0.0005 M, concentration(ATP) 0.0002 M
  UMP + ATP => ADP + UDP; activated by GTP; inhibited by UTP; rate law Michaelis-Menten; recombinant; pH 7.4, 30 °C; concentration(UMP) 0.0003 M, concentration(UTP) 0.0005 M, Km(ATP) 0.00023 M, Vmax 0.001637 mol s^-1 g^-1, concentration(GTP) 0.0005 M
  UMP + ATP => ADP + UDP; activated by GTP; inhibited by UTP; rate law Michaelis-Menten; recombinant; pH 7.4, 30 °C; concentration(GTP) 0.0005 M, concentration(ATP) 0.0002 M, Km(UMP) 0.1086 M, concentration(UTP) 0.0005 M, Vmax 0.0009283 mol s^-1 g^-1
  UMP + ATP => ADP + UDP; activated by GTP; inhibited by UTP; rate law Michaelis-Menten; recombinant; pH 7.4, 30 °C; concentration(GTP) 0.0005 M, concentration(UTP) 0.0005 M, Vmax 0.0007767 mol s^-1 g^-1, concentration(ATP) 0.0002 M, Km(UMP) 0.207 M
  ATP + UMP => ADP + UDP; activated by GTP; inhibited by UTP; rate law Michaelis-Menten; recombinant; pH 7.4, 30 °C; concentration(GTP) 0.0005 M, concentration(UMP) 0.0003 M, Km(ATP) 0.00026 M, Vmax 0.001528 mol s^-1 g^-1, concentration(UTP) 0.0005 M
  ATP + UMP => ADP + UDP; inhibited by UTP; rate law Michaelis-Menten; recombinant; pH 7.4, 30 °C; concentration(UMP) 0.0003 M, concentration(UTP) 0.0005 M, Km(ATP) 0.00077 M, Vmax 0.0003967 mol s^-1 g^-1
  UMP + ATP => UDP + ADP; inhibited by UTP; rate law Michaelis-Menten; recombinant; pH 7.4, 30 °C; Vmax 0.0006133 mol s^-1 g^-1, concentration(UTP) 0.0005 M, concentration(ATP) 0.0002 M, Km(UMP) 1.69 M
  ATP + UMP => UDP + ADP; activated by GTP; rate law Michaelis-Menten; recombinant; pH 7.4, 30 °C; Km(UMP) 0.0593 M, concentration(ATP) 0.0002 M, Vmax 0.000865 mol s^-1 g^-1, concentration(GTP) 0.0005 M
  ATP + UMP => UDP + ADP; activated by GTP; rate law Michaelis-Menten; recombinant; pH 7.4, 30 °C; concentration(UMP) 0.0003 M, Km(ATP) 0.00024 M, Vmax 0.00166 mol s^-1 g^-1, concentration(GTP) 0.0005 M
  ATP + UMP => UDP + ADP; rate law Michaelis-Menten; recombinant; pH 7.4, 30 °C; Vmax 0.00104 mol s^-1 g^-1, Km(ATP) 0.00021 M, concentration(UMP) 0.0003 M
Escherichia coli: UMP kinase (EC 2.7.4.22), pyrH (P0A7E9). Source: Escherichia coli UMP-kinase, a member of the aspartokinase family, is a hexamer regulated by guanine nucleotides and UTP (PMID 7711027).
  UMP + ATP => ADP + UDP; cofactor Mg2+; rate law Michaelis-Menten; recombinant; pH 7.4, 30 °C; concentration(UMP) 0.001 M, concentration(Mg2+) 0.002 M, Km(ATP) 0.00012 M
  UMP + ATP => ADP + UDP; cofactor Mg2+; rate law Michaelis-Menten; recombinant; pH 7.4, 30 °C; concentration(Mg2+) 0.002 M, concentration(ATP) 0.001 M, Km(UMP) 5e-05 M
  UMP + ATP => ADP + UDP; inhibited by UTP; cofactor Mg2+; concentration(Mg2+) 0.002 M, IC50(UTP) 0.0002 M, concentration(UTP) 0 to 0.001 M, concentration(ATP) 0.001 M, concentration(UMP) 0.001 M
  ATP + UMP => ADP + UDP; inhibited by UTP; cofactor Mg2+; concentration(ATP) 0.001 M, IC50(UTP) 2e-05 to 3e-05 M, concentration(UMP) 0.001 M, concentration(Mg2+) 0.002 M, concentration(UTP) 0 to 0.0001 M
  ADP + UDP => UMP + ATP; activated by GMP-PNP; cofactor Mg2+; rate law Activation; recombinant; pH 7.4, 30 °C; concentration(ADP) 0.001 M, Activation constant(GMP-PNP) 0.00026 M, concentration(UDP) 0.001 M, concentration(Mg2+) 0.002 M
  ADP + UDP => ATP + UMP; activated by GMP-PNP; cofactor Mg2+; rate law Activation; recombinant; pH 7.4, 30 °C; concentration(ADP) 0.001 M, concentration(Mg2+) 0.002 M, concentration(UDP) 0.0001 M, Activation constant(GMP-PNP) 8e-05 M
  ATP + UMP => ADP + UDP; cofactor Mg2+; Km(ATP) 0.00032 M, concentration(UMP) 0.001 M, concentration(Mg2+) 0.002 M
  UMP + ATP => UDP + ADP; cofactor Mg2+; concentration(Mg2+) 0.002 M, concentration(ATP) 0.001 M, Km(UMP) 0.00011 M
Escherichia coli: (d)CMP kinase (EC 2.7.4.25), cmk (P0A6I0). Source: Structural and functional consequences of single amino acid substitutions in the pyrimidine base binding pocket of Escherichia coli CMP kinase (PMID 17542990).
  UMP + ATP => UDP + ADP; rate law Michaelis-Menten; recombinant; pH 7.4, 30 °C; concentration(ATP) 0.001 M, kcat 0.82 s^-1, Km(UMP) 0.00093 M, kcat/Km(UMP) 880 M^-1 s^-1
  UMP + ATP => UDP + ADP; Km(UMP) 0.0019 M, concentration(ATP) 0.001 M, kcat/Km(UMP) 300 M^-1 s^-1, kcat 0.57 s^-1
  UMP + ATP => UDP + ADP; kcat/Km(UMP) 1040 M^-1 s^-1, kcat 8.3 s^-1, Km(UMP) 0.008 M, concentration(ATP) 0.001 M
  UMP + ATP => UDP + ADP; kcat/Km(UMP) 1250 M^-1 s^-1, kcat 9.9 s^-1, Km(UMP) 0.0079 M, concentration(ATP) 0.001 M
  UMP + ATP => ADP + UDP; kcat/Km(UMP) 83 M^-1 s^-1, Km(UMP) 0.0054 M, kcat 0.45 s^-1, concentration(ATP) 0.001 M
  ATP + UMP => UDP + ADP; concentration(ATP) 0.001 M, kcat/Km(UMP) 3.3 M^-1 s^-1, Km(UMP) 0.0039 M, kcat 0.013 s^-1
  UMP + ATP => ADP + UDP; kcat 0.054 s^-1, kcat/Km(UMP) 4.8 M^-1 s^-1, concentration(ATP) 0.001 M, Km(UMP) 0.0113 M
Haemophilus influenzae: UMP kinase (EC 2.7.4.22), pyrH (P43890). Source: Regulatory mechanisms differ in UMP kinases from gram-negative and gram-positive bacteria (PMID 17210578).
  ATP + UMP => UDP + ADP; activated by GTP; rate law Hill Cooperativity; recombinant; pH 7.4, 30 °C; concentration(UMP) 0.001 M, Hill coefficient(ATP) 1.1 ± 0.006, concentration(ATP) 0 to 0.015 M, Vmax 0.00161 ± 2.833e-05 mol s^-1 g^-1, S_half(ATP) 0.0006 ± 3e-05 M, concentration(GTP) 0.0005 M
  UMP + ATP => ADP + UDP; activated by GTP; rate law Hill Cooperativity; recombinant; pH 7.4, 30 °C; concentration(ATP) 0 to 0.015 M, S_half(ATP) 0.00046 ± 3e-05 M, concentration(GTP) 0.0005 M, Vmax 0.00107 ± 2e-05 mol s^-1 g^-1, Hill coefficient(ATP) 1.19 ± 0.13, concentration(UMP) 0.0001 M
  UMP + ATP => UDP + ADP; rate law Hill Cooperativity; recombinant; pH 7.4, 30 °C; concentration(UMP) 0.0001 M, S_half(ATP) 0.00157 ± 0.00012 M, concentration(ATP) 0 to 0.015 M, Hill coefficient(ATP) 1.28 ± 0.09, Vmax 0.0009483 ± 2.833e-05 mol s^-1 g^-1
  ATP + UMP => ADP + UDP; rate law Hill Cooperativity; recombinant; pH 7.4, 30 °C; concentration(ATP) 0 to 0.015 M, Hill coefficient(ATP) 1.3 ± 0.1, concentration(UMP) 0.001 M, S_half(ATP) 0.00162 ± 0.00011 M, Vmax 0.0005017 ± 1.5e-05 mol s^-1 g^-1
  UMP + ATP => ADP + UDP; activated by GTP; rate law Michaelis-Menten; recombinant; pH 7.4, 30 °C; concentration(ATP) 0.012 M, concentration(GTP) 0.0005 M, Km(UMP) 5e-05 ± 2e-06 M, Vmax 0.001265 ± 1.667e-05 mol s^-1 g^-1
  ATP + UMP => ADP + UDP; activated by GTP; rate law Michaelis-Menten; recombinant; pH 7.4, 30 °C; Km(UMP) 4e-05 ± 1e-06 M, Vmax 0.00103 ± 8.333e-06 mol s^-1 g^-1, concentration(GTP) 0.0005 M, concentration(ATP) 0.001 M
  ATP + UMP => ADP + UDP; rate law Substrate inhibition; recombinant; pH 7.4, 30 °C; concentration(ATP) 0.001 M, Ki(UMP) 0.00031 ± 8e-05 M, concentration(UMP) 0 to 0.001 M, Km(UMP) 4e-05 ± 1e-05 M, Vmax 0.0008467 ± 0.0001067 mol s^-1 g^-1
  ATP + UMP => ADP + UDP; rate law Substrate inhibition; recombinant; pH 7.4, 30 °C; Ki(UMP) 0.00017 ± 4e-05 M, Km(UMP) 0.0001 ± 2e-05 M, concentration(UMP) 0 to 0.001 M, Vmax 0.00182 ± 0.0002583 mol s^-1 g^-1, concentration(ATP) 0.012 M
Homo sapiens: UMP/CMP kinase (EC 2.7.4.14).
  ATP + UMP => UDP + ADP; rate law Substrate inhibition; recombinant; pH 7.4, 37 °C; concentration(UMP) 0 to 0.0025 M, Vmax 0.005833 ± 0.0005 mol s^-1 g^-1, Ki(UMP) 0.0015 ± 0.0004 M, Km(UMP) 4.5e-05 ± 1e-05 M, concentration(ATP) 0.001 M, concentration(unknown compound) 1.7e-07 M, kcat 130 ± 10 s^-1, kcat/Km(UMP) 2.8e+07 ± 2e+06 M^-1 s^-1
  UMP + ATP => ADP + UDP; rate law Substrate inhibition; recombinant; pH 7.4, 37 °C; concentration(ATP) 0.001 M, Km(UMP) 0.00014 ± 0.0001 M, Ki(UMP) 0.0005 ± 0.0002 M, kcat/Km(UMP) 6.5e+05 ± 5e+04 M^-1 s^-1, Vmax 0.001833 ± 0.0001667 mol s^-1 g^-1, concentration(UMP) 0 to 0.0025 M, concentration(unknown compound) 1.7e-07 M, kcat 92 ± 9 s^-1
  UMP + ATP => UDP + ADP; pH 7.5, 37 °C; Km(UMP) 5.2e-05 ± 4e-06 M, Vmax/Km(UMP) 319.2 l g^-1 s^-1, Vmax 0.0166 ± 0.0008667 mol s^-1 g^-1, concentration(ATP) 0.002 M
Homo sapiens: UMP/CMP kinase (EC 2.7.4.14), CMPK1 (P30085). Source: Phosphorylation of deoxycytidine analog monophosphates by UMP-CMP kinase: molecular characterization of the human enzyme (PMID 10462544).
  UMP + ATP => UDP + ADP; rate law Michaelis-Menten; recombinant; pH 7, 37 °C; Km(UMP) 0.0016 M, Vmax/Km(UMP) 0.01667 l g^-1 s^-1, concentration(ATP) 0.001 M, concentration(UMP) 8e-06 to 0.01 M, Vmax 2.667e-05 mol s^-1 g^-1
  ATP + UMP => UDP + ADP; activated by 1,4-Dithiothreitol; rate law Michaelis-Menten; recombinant; pH 7, 37 °C; concentration(1,4-Dithiothreitol) 0.01 M, concentration(UMP) 8e-06 to 0.01 M, concentration(ATP) 0.001 M, Vmax/Km(UMP) 0.01667 l g^-1 s^-1, Vmax 2.667e-05 mol s^-1 g^-1, Km(UMP) 0.0016 M
Homo sapiens: UMP/CMP kinase (EC 2.7.4.14), CMPK1 (P30085). Source: Characterization of human UMP/CMP kinase and its phosphorylation of D- and L-form deoxycytidine analogue monophosphates (PMID 11912132).
  ATP + UMP => UDP + ADP; rate law Michaelis-Menten; recombinant; pH 7.5, 37 °C; Km(UMP) 6.7e-05 ± 1.3e-05 M, Vmax 0.003646 ± 0.0002158 mol s^-1 g^-1, concentration(ATP) 0.008 M, concentration(UMP) 0 to 0.001 M
  ATP + UMP => ADP + UDP; rate law Michaelis-Menten; recombinant; pH 7.5, 37 °C; Km(UMP) 6.9e-05 ± 1.3e-05 M, Vmax 0.004188 ± 0.0003792 mol s^-1 g^-1, concentration(UMP) 0 to 0.001 M, concentration(ATP) 0.008 M
  ATP + UMP => UDP + ADP; rate law Michaelis-Menten; recombinant; pH 7.5, 37 °C; Vmax 0.003646 ± 0.0002158 mol s^-1 g^-1, concentration(ATP) 0 to 0.008 M, Km(ATP) 0.000204 ± 4.5e-05 M, concentration(UMP) 0.001 M
Homo sapiens: UMP/CMP kinase (EC 2.7.4.14), CMPK1 (P30085). Source: Phosphorylation of Cytidine, Deoxycytidine, and Their Analog Monophosphates by Human UMP/CMP Kinase Is Differentially Regulated by ATP and Magnesium (PMID 15550676).
  UMP + ATP => ADP + UDP; tissue oropharyngeal carcinoma (KB cell); inhibited by CMP; cofactor Mg2+; rate law Competitive inhibition; recombinant; pH 7.5, 37 °C; concentration(CMP) 0 to 3e-05 M, concentration(UMP) 0 to 0.0001 M, concentration(ATP) 0.0001 M, concentration(Mg2+) 0.002 M, Ki(CMP) 7e-06 ± 2e-06 M
  ATP + UMP => ADP + UDP; tissue oropharyngeal carcinoma (KB cell); inhibited by CMP; cofactor Mg2+; rate law Competitive inhibition; recombinant; pH 7.5, 37 °C; concentration(CMP) 0 to 3e-05 M, concentration(Mg2+) 0.002 M, Ki(CMP) 1.2e-05 ± 3e-06 M, concentration(ATP) 0.002 M, concentration(UMP) 0 to 0.0001 M
Homo sapiens: UMP/CMP kinase (EC 2.7.4.14), CMPK2 (Q5EBM0). Source: Human UMP-CMP kinase 2, a novel nucleoside monophosphate kinase localized in mitochondria (PMID 17999954).
  UMP + ATP => UDP + ADP; rate law Michaelis-Menten; recombinant; pH 8, 37 °C; concentration(ATP) 0.005 M, concentration(UMP) 0.001 M, Vmax 3.167e-06 ± 1.833e-06 mol s^-1 g^-1, concentration(unknown compound) 0.01 to 0.1 mg/ml, Km(UMP) 0.0063 ± 0.00194 M, Vmax/Km(UMP) 0.0005 l g^-1 s^-1
Mycobacterium tuberculosis: (d)CMP kinase (EC 2.7.4.25), cmk (P9WPA9). Source: The Rv1712 Locus from Mycobacterium tuberculosis H37Rv codes for a functional CMP kinase that preferentially phosphorylates dCMP (PMID 19181797).
  UMP + ATP => ADP + UDP; rate law Sequential; recombinant; pH 7.4; concentration(ATP) 0.00025 to 0.004 M, Vmax 0.0005333 ± 1.667e-05 katal g^-1, kcat/Km(UMP) 880 M^-1 s^-1, Km(UMP) 0.01385 ± 0.000771 M, concentration(UMP) 0.0065 to 0.05 M, kcat 12.2 ± 0.4 s^-1
Neisseria meningitidis: UMP kinase (EC 2.7.4.22).
  ATP + UMP => UDP + ADP; rate law Michaelis-Menten; recombinant; pH 7.4, 30 °C; Km(ATP) 0.00083 ± 0.00018 M, concentration(GTP) 0.0005 M, Vmax 0.0011 ± 5.5e-05 mol s^-1 g^-1, concentration(UMP) 5e-05 M, concentration(ATP) 0 to 0.012 M
Neisseria meningitidis: UMP kinase (EC 2.7.4.22), pyrH (P65932). Source: Regulatory mechanisms differ in UMP kinases from gram-negative and gram-positive bacteria (PMID 17210578).
  UMP + ATP => UDP + ADP; rate law Michaelis-Menten; recombinant; pH 7.4, 30 °C; Km(ATP) 0.00322 ± 0.00036 M, concentration(ATP) 0 to 0.012 M, concentration(UMP) 0.001 M, Vmax 0.00027 ± 1e-05 mol s^-1 g^-1
  UMP + ATP => ADP + UDP; rate law Michaelis-Menten; recombinant; pH 7.4, 30 °C; Km(ATP) 0.00298 ± 0.00041 M, concentration(ATP) 0 to 0.012 M, Vmax 0.0005883 ± 2.833e-05 mol s^-1 g^-1, concentration(UMP) 5e-05 M
  ATP + UMP => UDP + ADP; activated by GTP; rate law Michaelis-Menten; recombinant; pH 7.4, 30 °C; Km(ATP) 0.00198 ± 0.00039 M, concentration(UMP) 0.001 M, concentration(ATP) 0 to 0.012 M, concentration(GTP) 0.0005 M, Vmax 0.002083 ± 0.0001067 mol s^-1 g^-1
  UMP + ATP => UDP + ADP; activated by GTP; rate law Michaelis-Menten; recombinant; pH 7.4, 30 °C; Km(UMP) 5.74e-05 ± 2.4e-06 M, concentration(GTP) 0.0005 M, concentration(ATP) 0.01 M, Vmax 0.001833 ± 8.333e-06 mol s^-1 g^-1
  UMP + ATP => UDP + ADP; activated by GTP; rate law Michaelis-Menten; recombinant; pH 7.4, 30 °C; concentration(GTP) 0.0005 M, Km(UMP) 1e-05 ± 2.8e-06 M, Vmax 0.0007733 ± 3.5e-05 mol s^-1 g^-1, concentration(ATP) 0.002 M
  UMP + ATP => UDP + ADP; rate law Substrate inhibition; recombinant; pH 7.4, 30 °C; Vmax 0.0002617 ± 5.5e-05 mol s^-1 g^-1, Ki(UMP) 0.00011 ± 5e-05 M, concentration(ATP) 0.002 M, Km(UMP) 8.7e-06 ± 4.7e-06 M
  ATP + UMP => ADP + UDP; rate law Substrate inhibition; recombinant; pH 7.4, 30 °C; Ki(UMP) 0.00023 ± 8e-05 M, Vmax 0.000585 ± 9.333e-05 mol s^-1 g^-1, concentration(ATP) 0.01 M, Km(UMP) 1.56e-05 ± 6.7e-06 M
Staphylococcus aureus: UMP kinase (EC 2.7.4.22), pyrH (Q2FZ22). Source: Regulatory mechanisms differ in UMP kinases from gram-negative and gram-positive bacteria (PMID 17210578).
  ATP + UMP => ADP + UDP; rate law Hill Cooperativity; recombinant; pH 7.4, 30 °C; Vmax 0.0006433 ± 4.333e-05 mol s^-1 g^-1, S_half(ATP) 0.00264 ± 0.00016 M, concentration(UMP) 0.001 M, Hill coefficient(ATP) 1.74 ± 0.28
  UMP + ATP => ADP + UDP; activated by GTP; rate law Hill Cooperativity; recombinant; pH 7.4, 30 °C; concentration(GTP) 0.0005 M, Hill coefficient(ATP) 1.06 ± 0.05, S_half(ATP) 0.0009 ± 0.00022 M, Vmax 0.0006367 ± 3.667e-05 mol s^-1 g^-1, concentration(UMP) 0.001 M
Streptococcus pneumoniae: UMP kinase (EC 2.7.4.22).
  UMP + ATP => ADP + UDP; rate law Michaelis-Menten; recombinant; pH 7.4, 30 °C; Vmax 0.001155 ± 1.567e-05 mol s^-1 g^-1, concentration(GTP) 0.0005 M, concentration(ATP) 0.002 M, Km(UMP) 9.97e-05 ± 5.6e-06 M
  ATP + UMP => ADP + UDP; rate law Michaelis-Menten; recombinant; pH 7.4, 30 °C; Km(UMP) 0.00015 ± 1.22e-05 M, Vmax 0.000985 ± 2.167e-05 mol s^-1 g^-1, concentration(ATP) 0.03 M
Streptococcus pneumoniae: UMP kinase (EC 2.7.4.22), pyrH (Q97R83). Source: UMP kinase from Streptococcus pneumoniae: evidence for co-operative ATP binding and allosteric regulation (PMID 15324307).
  ATP + UMP => ADP + UDP; activated by GTP; cofactor Mn2+; rate law Hill Cooperativity; recombinant; pH 7.5, 37 °C; Vmax 0.004567 ± 0.0001 mol s^-1 g^-1, concentration(UMP) 0.002 M, Hill coefficient(ATP) 2 ± 0.1, S_half(ATP) 0.0042 ± 0.0002 M, concentration(GTP) 0 M, concentration(ATP) 0 to 0.01 M, concentration(unknown compound) 3.75e-05 mg/ml, kcat 120 ± 3 s^-1
  UMP + ATP => ADP + UDP; activated by GTP; cofactor Mn2+; rate law Hill Cooperativity; recombinant; pH 7.5, 37 °C; concentration(UMP) 0.002 M, Hill coefficient(ATP) 1.5 ± 0.1, S_half(ATP) 0.003 ± 0.0002 M, concentration(GTP) 5e-05 M, concentration(ATP) 0 to 0.01 M, Vmax 0.004567 ± 0.0001 mol s^-1 g^-1, kcat 120 ± 3 s^-1, concentration(unknown compound) 3.75e-05 mg/ml
  UMP + ATP => ADP + UDP; activated by GTP; cofactor Mn2+; rate law Hill Cooperativity; recombinant; pH 7.5, 37 °C; Hill coefficient(ATP) 1.1 ± 0.1, concentration(UMP) 0.002 M, concentration(GTP) 0.0001 M, concentration(unknown compound) 3.75e-05 mg/ml, concentration(ATP) 0 to 0.01 M, S_half(ATP) 0.002 ± 0.0001 M, kcat 120 ± 3 s^-1, Vmax 0.004567 ± 0.0001 mol s^-1 g^-1
  ATP + UMP => ADP + UDP; activated by GTP; cofactor Mn2+; rate law Hill Cooperativity; recombinant; pH 7.5, 37 °C; concentration(UMP) 0.002 M, concentration(GTP) 0.0004 M, Vmax 0.004567 ± 0.0001 mol s^-1 g^-1, concentration(unknown compound) 3.75e-05 mg/ml, Hill coefficient(ATP) 0.82 ± 0.06, kcat 120 ± 3 s^-1, concentration(ATP) 0 to 0.01 M, S_half(ATP) 0.00054 ± 7e-05 M
  UMP + ATP => ADP + UDP; activated by GTP; cofactor Mn2+; rate law Hill Cooperativity; recombinant; pH 7.5, 37 °C; concentration(GTP) 0.001 M, S_half(ATP) 0.00029 ± 5e-05 M, Hill coefficient(ATP) 0.75 ± 0.08, concentration(UMP) 0.002 M, concentration(ATP) 0 to 0.01 M, Vmax 0.004567 ± 0.0001 mol s^-1 g^-1, concentration(unknown compound) 3.75e-05 mg/ml, kcat 120 ± 3 s^-1
  UMP + ATP => UDP + ADP; activated by GTP; cofactor Mn2+; rate law Hill Cooperativity; recombinant; pH 7.5, 37 °C; S_half(ATP) 0.00019 ± 6e-05 M, concentration(ATP) 0 to 0.01 M, Hill coefficient(ATP) 0.65 ± 0.15, Vmax 0.004567 ± 0.0001 mol s^-1 g^-1, concentration(unknown compound) 3.75e-05 mg/ml, concentration(GTP) 0.002 M, concentration(UMP) 0.002 M, kcat 120 ± 3 s^-1
  UMP + ATP => ADP + UDP; cofactor Mn2+; rate law Hill Cooperativity; recombinant; pH 7.5, 37 °C; concentration(UMP) 0.002 M, S_half(ATP) 0.0042 ± 0.0002 M, concentration(ATP) 0 to 0.01 M, Vmax 0.004567 ± 0.0001 mol s^-1 g^-1, concentration(UTP) 0 M, kcat 120 ± 3 s^-1, Hill coefficient(ATP) 2 ± 0.1, concentration(unknown compound) 3.75e-05 mg/ml
  ATP + UMP => ADP + UDP; cofactor Mn2+; rate law Hill Cooperativity; recombinant; pH 7.5, 37 °C; Vmax 0.004567 ± 0.0001 mol s^-1 g^-1, Hill coefficient(ATP) 2 ± 0.1, concentration(UMP) 0.002 M, concentration(unknown compound) 3.75e-05 mg/ml, kcat 120 ± 3 s^-1, concentration(ATP) 0 to 0.01 M, concentration(UTP) 5e-05 M, S_half(ATP) 0.0045 ± 0.0002 M
  UMP + ATP => ADP + UDP; cofactor Mn2+; rate law Hill Cooperativity; recombinant; pH 7.5, 37 °C; concentration(UTP) 0.0001 M, S_half(ATP) 0.0046 ± 0.0002 M, Hill coefficient(ATP) 2.2 ± 0.1, kcat 120 ± 3 s^-1, concentration(UMP) 0.002 M, concentration(ATP) 0 to 0.01 M, concentration(unknown compound) 3.75e-05 mg/ml, Vmax 0.004567 ± 0.0001 mol s^-1 g^-1
  UMP + ATP => UDP + ADP; cofactor Mn2+; rate law Hill Cooperativity; recombinant; pH 7.5, 37 °C; Hill coefficient(ATP) 2.3 ± 0.1, kcat 120 ± 3 s^-1, concentration(UMP) 0.002 M, concentration(unknown compound) 3.75e-05 mg/ml, Vmax 0.004567 ± 0.0001 mol s^-1 g^-1, concentration(UTP) 0.0004 M, concentration(ATP) 0 to 0.01 M, S_half(ATP) 0.0054 ± 0.0002 M
  ATP + UMP => ADP + UDP; cofactor Mn2+; rate law Hill Cooperativity; recombinant; pH 7.5, 37 °C; concentration(unknown compound) 3.75e-05 mg/ml, kcat 120 ± 3 s^-1, concentration(UTP) 0.001 M, concentration(ATP) 0 to 0.01 M, Hill coefficient(ATP) 2.4 ± 0.2, S_half(ATP) 0.0067 ± 0.0005 M, concentration(UMP) 0.002 M, Vmax 0.004567 ± 0.0001 mol s^-1 g^-1
  ATP + UMP => UDP + ADP; cofactor Mn2+; rate law Hill Cooperativity; recombinant; pH 7.5, 37 °C; concentration(ATP) 0 to 0.01 M, concentration(unknown compound) 3.75e-05 mg/ml, Hill coefficient(ATP) 2.3 ± 0.4, concentration(UTP) 0.002 M, kcat 120 ± 3 s^-1, S_half(ATP) 0.0086 ± 0.0021 M, Vmax 0.004567 ± 0.0001 mol s^-1 g^-1, concentration(UMP) 0.002 M
  ATP + UMP => ADP + UDP; cofactor Mg2+; rate law Hill Cooperativity; recombinant; pH 7.5, 37 °C; concentration(UMP) 0.002 M, Vmax 0.00665 ± 0.0005 mol s^-1 g^-1, concentration(ATP) 0 to 0.01 M, S_half(ATP) 0.0094 ± 0.0007 M, concentration(unknown compound) 3.75e-05 mg/ml, Hill coefficient(ATP) 1.9 ± 0.1, kcat 175 ± 13 s^-1, concentration(UTP) 0 M
  ATP + UMP => UDP + ADP; cofactor Mg2+; rate law Hill Cooperativity; recombinant; pH 7.5, 37 °C; concentration(UMP) 0.002 M, Vmax 0.00665 ± 0.0005 mol s^-1 g^-1, kcat 175 ± 13 s^-1, concentration(ATP) 0 to 0.01 M, S_half(ATP) 0.0098 ± 0.0017 M, Hill coefficient(ATP) 2 ± 0.2, concentration(unknown compound) 3.75e-05 mg/ml, concentration(UTP) 5e-05 M
  UMP + ATP => UDP + ADP; cofactor Mg2+; rate law Hill Cooperativity; recombinant; pH 7.5, 37 °C; concentration(UMP) 0.002 M, concentration(UTP) 0.0001 M, Vmax 0.00665 ± 0.0005 mol s^-1 g^-1, Hill coefficient(ATP) 2 ± 0.3, concentration(unknown compound) 3.75e-05 mg/ml, S_half(ATP) 0.01 ± 0.003 M, kcat 175 ± 13 s^-1, concentration(ATP) 0 to 0.01 M
  ATP + UMP => UDP + ADP; cofactor Mg2+; rate law Hill Cooperativity; recombinant; pH 7.5, 37 °C; Hill coefficient(ATP) 2.1 ± 0.2, S_half(ATP) 0.011 ± 0.002 M, concentration(UMP) 0.002 M, Vmax 0.00665 ± 0.0005 mol s^-1 g^-1, concentration(ATP) 0 to 0.01 M, concentration(UTP) 0.0004 M, concentration(unknown compound) 3.75e-05 mg/ml, kcat 175 ± 13 s^-1
  ATP + UMP => ADP + UDP; cofactor Mg2+; rate law Hill Cooperativity; recombinant; pH 7.5, 37 °C; concentration(unknown compound) 3.75e-05 mg/ml, concentration(UMP) 0.002 M, concentration(UTP) 0.001 M, concentration(ATP) 0 to 0.01 M, Vmax 0.00665 ± 0.0005 mol s^-1 g^-1, Hill coefficient(ATP) 2.2 ± 0.2, S_half(ATP) 0.014 ± 0.005 M, kcat 175 ± 13 s^-1
  UMP + ATP => ADP + UDP; cofactor Mg2+; rate law Hill Cooperativity; recombinant; pH 7.5, 37 °C; concentration(unknown compound) 3.75e-05 mg/ml, kcat 175 ± 13 s^-1, Hill coefficient(ATP) 2.2 ± 0.4, S_half(ATP) 0.017 ± 0.014 M, concentration(UTP) 0.002 M, concentration(UMP) 0.002 M, concentration(ATP) 0 to 0.01 M, Vmax 0.00665 ± 0.0005 mol s^-1 g^-1
  UMP + ATP => UDP + ADP; activated by GTP; cofactor Mg2+; rate law Hill Cooperativity; recombinant; pH 7.5, 37 °C; kcat 175 ± 13 s^-1, concentration(UMP) 0.002 M, Hill coefficient(ATP) 1.9 ± 0.1, concentration(unknown compound) 3.75e-05 mg/ml, S_half(ATP) 0.0094 ± 0.0007 M, Vmax 0.00665 ± 0.0005 mol s^-1 g^-1, concentration(GTP) 0 M, concentration(ATP) 0 to 0.01 M
  UMP + ATP => ADP + UDP; activated by GTP; cofactor Mg2+; rate law Hill Cooperativity; recombinant; pH 7.5, 37 °C; concentration(ATP) 0 to 0.01 M, S_half(ATP) 0.0077 ± 0.0009 M, concentration(unknown compound) 3.75e-05 mg/ml, Hill coefficient(ATP) 1.6 ± 0.1, kcat 175 ± 13 s^-1, Vmax 0.00665 ± 0.0005 mol s^-1 g^-1, concentration(UMP) 0.002 M, concentration(GTP) 5e-05 M
  UMP + ATP => UDP + ADP; activated by GTP; cofactor Mg2+; rate law Hill Cooperativity; recombinant; pH 7.5, 37 °C; S_half(ATP) 0.0057 ± 0.0013 M, kcat 175 ± 13 s^-1, concentration(ATP) 0 to 0.01 M, concentration(UMP) 0.002 M, concentration(GTP) 0.0001 M, Vmax 0.00665 ± 0.0005 mol s^-1 g^-1, concentration(unknown compound) 3.75e-05 mg/ml, Hill coefficient(ATP) 1.4 ± 0.2
  ATP + UMP => ADP + UDP; activated by GTP; cofactor Mg2+; rate law Hill Cooperativity; recombinant; pH 7.5, 37 °C; kcat 175 ± 13 s^-1, concentration(unknown compound) 3.75e-05 mg/ml, concentration(ATP) 0 to 0.01 M, S_half(ATP) 0.0018 ± 0.0002 M, Vmax 0.00665 ± 0.0005 mol s^-1 g^-1, concentration(UMP) 0.002 M, concentration(GTP) 0.0004 M, Hill coefficient(ATP) 1.2 ± 0.1
  ATP + UMP => UDP + ADP; activated by GTP; cofactor Mg2+; rate law Hill Cooperativity; recombinant; pH 7.5, 37 °C; concentration(unknown compound) 3.75e-05 mg/ml, concentration(GTP) 0.001 M, Hill coefficient(ATP) 1.1 ± 0.1, concentration(UMP) 0.002 M, S_half(ATP) 0.00093 ± 6e-05 M, concentration(ATP) 0 to 0.01 M, Vmax 0.00665 ± 0.0005 mol s^-1 g^-1, kcat 175 ± 13 s^-1
  ATP + UMP => UDP + ADP; activated by GTP; cofactor Mg2+; rate law Hill Cooperativity; recombinant; pH 7.5, 37 °C; Vmax 0.00665 ± 0.0005 mol s^-1 g^-1, concentration(UMP) 0.002 M, concentration(ATP) 0 to 0.01 M, concentration(GTP) 0.002 M, S_half(ATP) 0.00081 ± 0.00014 M, Hill coefficient(ATP) 0.92 ± 0.1, kcat 175 ± 13 s^-1, concentration(unknown compound) 3.75e-05 mg/ml
  ATP + UMP => ADP + UDP; cofactor Mg2+; rate law Michaelis-Menten; recombinant; pH 7.5, 37 °C; Km(UMP) 0.0001 M, concentration(UMP) 0 to 0.002 M, concentration(ATP) 0.001 to 0.005 M, Vmax 0.00665 ± 0.0005 mol s^-1 g^-1
  UMP + ATP => UDP + ADP; cofactor Mn2+; rate law Michaelis-Menten; recombinant; pH 7.5, 37 °C; Km(UMP) 0.00015 M, concentration(UMP) 0 to 0.002 M, Vmax 0.004567 ± 0.0001 mol s^-1 g^-1, concentration(ATP) 0.001 to 0.005 M
  UMP + ATP => ADP + UDP; cofactor Mn2+; concentration(UTP) 0 to 0.0045 M, concentration(ATP) 0.003 M, specific enz. activity 0.0003667 ± 2.5e-05 M s^-1, concentration(UMP) 0.002 M, Kd(UTP) 0.00021 ± 3e-05 M
  UMP + ATP => ADP + UDP; cofactor Mg2+; concentration(UMP) 0.002 M, concentration(UTP) 0 to 0.0045 M, concentration(ATP) 0.003 M, specific enz. activity 0.0001417 ± 1.167e-05 M s^-1, Kd(UTP) 0.00028 ± 0.0001 M
  ATP + UMP => UDP + ADP; activated by GTP; cofactor Mg2+; rate law Allosteric activation; recombinant; pH 7.5, 37 °C; concentration(UMP) 0.002 M, concentration(GTP) 0 to 0.004 M, Kd(GTP) 0.00021 ± 1e-05 M, concentration(ATP) 0.003 M, Hill coefficient(GTP) 2.2 ± 0.2
  ATP + UMP => ADP + UDP; activated by GTP; cofactor Mn2+; concentration(GTP) 0 to 0.004 M, concentration(ATP) 0.003 M, concentration(UMP) 0.002 M, Kd(GTP) 0.00014 ± 2e-05 M
  ATP + UMP => ADP + UDP; cofactor Mn2+; rate law Hill Cooperativity; recombinant; pH 6.5, 37 °C; concentration(ATP) 0 to 0.01 M, Vmax 0.00225 ± 5e-05 mol s^-1 g^-1, concentration(unknown compound) 3.75e-05 mg/ml, S_half(ATP) 0.0013 ± 0.0001 M, Hill coefficient(ATP) 2.6 ± 0.3, concentration(UMP) 0.002 M
  UMP + ATP => ADP + UDP; cofactor Mn2+; rate law Hill Cooperativity; recombinant; pH 8.5, 37 °C; Hill coefficient(ATP) 1.7 ± 0.3, concentration(UMP) 0.002 M, concentration(ATP) 0 to 0.01 M, Vmax 0.0111 ± 0.006533 mol s^-1 g^-1, concentration(unknown compound) 3.75e-05 mg/ml, S_half(ATP) 0.015 ± 0.008 M
  ATP + UMP => UDP + ADP; cofactor Mg2+; rate law Hill Cooperativity; recombinant; pH 6.5, 37 °C; concentration(unknown compound) 3.75e-05 mg/ml, Hill coefficient(ATP) 2.8 ± 0.2, Vmax 0.003033 ± 6.667e-05 mol s^-1 g^-1, concentration(ATP) 0 to 0.01 M, concentration(UMP) 0.002 M, S_half(ATP) 0.0032 ± 0.0001 M
Streptococcus pneumoniae: UMP kinase (EC 2.7.4.22), pyrH (Q97R83). Source: Regulatory mechanisms differ in UMP kinases from gram-negative and gram-positive bacteria (PMID 17210578).
  ATP + UMP => UDP + ADP; activated by GTP; rate law Hill Cooperativity; recombinant; pH 7.4, 30 °C; concentration(GTP) 0.0005 M, Hill coefficient(ATP) 1.4 ± 0.09, Vmax 0.001267 ± 2.167e-05 mol s^-1 g^-1, S_half(ATP) 0.00092 ± 4e-05 M, concentration(UMP) 0.001 M
  UMP + ATP => UDP + ADP; activated by GTP; rate law Michaelis-Menten; recombinant; pH 7.4, 30 °C; concentration(ATP) 0.03 M, concentration(GTP) 0.0005 M, Vmax 0.001335 ± 4e-05 mol s^-1 g^-1, Km(UMP) 0.0001056 ± 1.25e-05 M
  ATP + UMP => UDP + ADP; rate law Substrate inhibition; recombinant; pH 7.4, 30 °C; Ki(UMP) 0.0044 ± 0.00098 M, concentration(ATP) 0.002 M, Vmax 5.333e-05 ± 2.167e-05 mol s^-1 g^-1, Km(UMP) 2.22e-05 ± 1e-07 M